Transferred to 7.3.2.5
EC 3.6.3.29
Class: Hydrolases > Acting on acid anhydrides > Acting on acid anhydrides to catalyse transmembrane movement of substances

## Comment
  Transferred entry: molybdate-transporting ATPase. Now EC 7.3.2.5, molybdate-transporting ATPase

## History
  EC 3.6.3.29 created 2000, deleted 2018
